Regulon: CsoR regulon
Organism: Bifidobacterium breve DSM 20213
Source: RegPrecise 3
Regulator type: Transcription factor
Size: 2 genes in 2 operons
Method: comparative genomics reconstruction; positions are relative to the first gene's start codon
Biological process: Copper homeostasis
Effector: Copper ion, (Cu+)
Regulator family: CsoR
Regulator locus tag: BIFBRE_02066
Regulog: CsoR - Bifidobacteriaceae

Regulated operons:
Operon copA
  Site: ATACCCCATAGGGGTAT at -64 (score 6.3)
  copA (BIFBRE_02065): Copper-translocating P-type ATPase (EC 3.6.3.4)
Operon csoR
  Site: ATACCCCTATGGGGTAT at -8 (score 6.3)
  csoR (BIFBRE_02066): Copper resistance transcriptional regulator CsoR, CsoR family
